KRIT1
Organism: Homo sapiens

Complexes listed under this subunit:
- KRIT1 x3 [PDB; PDB:5d68]
- KRIT1 x3, SNX17 x3 [PDB; PDB:4tkn]
- KRIT1-CCM2-ICAP1 complex: KRIT1, ITGB1BP1, CCM2 [CORUM, hu.MAP2; PMID 16037064]
- ICAP1-KRIT1 integrin activation complex: KRIT1 x4, ITGB1BP1 x4 [ComplexPortal, PDB, hu.MAP2; PMID 14755292, 23317506; PDB:4jif, PDB:4JIF, PDB:4dx8]